# Amylin receptor 2 complex
Type: complex
Organism: Homo sapiens
Identifier: SIGNOR-C667
Members: RAMP2, CALCR

Targets:
1. Amylin receptor 2 complex (complex) up-regulates the activity of GNAS by binding. PMID 35324283